SEC24B
Organism: Homo sapiens

Complexes listed under this subunit:
1. SEC24B, SEC23B [Havugimana2012, KEGG-MEDICUS]